MNXR163223: reaction in the MetaNetX namespace

Reaction: Propanoyl-ACP + 4 carboxyacetyl-[acyl-carrier protein] + 8 NADPH = Undecanoyl-ACP + 4 CO2 + 8 NADP(+) + 4 acyl carrier protein
Not balanced or not checked.
Compounds:
- Propanoyl-ACP (MNXM1094048; biggM:propacp)
- carboxyacetyl-[acyl-carrier protein] (MNXM731937; chebi:17330), C3H3O3S*, charge 0, SMILES [*]SC(=O)CC(=O)O
- NADPH (MNXM738702; chebi:57783), C21H26N7O17P3, charge -4, SMILES NC(=O)C1=CN([C@@H]2O[C@H](COP(=O)([O-])OP(=O)([O-])OC[C@H]3O[C@@H](N4C=NC5=C4N=CN=C5N)[C@H](OP(=O)([O-])[O-])[C@@H]3O)[C@@H](O)[C@H]2O)C=CC1
- Undecanoyl-ACP (MNXM1094422; biggM:undacp)
- CO2 (MNXM13; chebi:16526), CO2, charge 0, SMILES O=C=O
- NADP(+) (MNXM5; chebi:58349), C21H25N7O17P3, charge -3, SMILES NC(=O)C1=CC=C[N+]([C@@H]2O[C@H](COP(=O)([O-])OP(=O)([O-])OC[C@H]3O[C@@H](N4C=NC5=C4N=CN=C5N)[C@H](OP(=O)([O-])[O-])[C@@H]3O)[C@@H](O)[C@H]2O)=C1
- acyl carrier protein (named as in the source reaction)

The same reaction in each source database:
- BiGG UNDACP: 4 Acyl carrier protein + 4 CO2 CO2 + 8 Nicotinamide adenine dinucleotide phosphate + Undecanoyl-ACP = 4 Malonyl-[acyl-carrier protein] + 8 Nicotinamide adenine dinucleotide phosphate - reduced + Propanoyl-ACP
